RPS6KA4: innate immunity interactions
Curated in InnateDB. Organism: Homo sapiens.

RNF2 (RING1B) physically associates with RPS6KA4 (physical association). anti bait coimmunoprecipitation, epithelial cell, prostate gland, PMID 24457600